Ethyl caprylate (cpd09064) in ModelSEED biochemistry

formula C10H20O2, charge 0, mass 172.0; SMILES CCCCCCCC(=O)OCC; InChIKey YYZUSRORWSJGET-UHFFFAOYSA-N

Synonyms: Ethyl octanoate; ethyl octanoate

KEGG C12292; MetaCyc CPD-22379

Formed in:
- NADPH + O2 + H+ + decan-3-one => H2O + NADP + Ethyl caprylate (rxn57491)
- Ethanol + Octanoyl-CoA <=> CoA + Ethyl caprylate (rxn59503)